Reaction: NADH (MNXM10) + L-2-aminoadipate (MNXM1368894) + H(+) (MNXM1) + ATP (MNXM3) = diphosphate (MNXM11) + (S)-2-amino-6-oxohexanoate (MNXM1364547) + AMP (MNXM728294) + NAD(+) (MNXM8)
Mass and charge balanced.
Compounds:
- NADH (MNXM10; chebi:57945), C21H27N7O14P2, charge -2, SMILES NC(=O)C1=CN([C@@H]2O[C@H](COP(=O)([O-])OP(=O)([O-])OC[C@H]3O[C@@H](N4C=NC5=C4N=CN=C5N)[C@H](O)[C@@H]3O)[C@@H](O)[C@H]2O)C=CC1
- L-2-aminoadipate (MNXM1368894; chebi:58672), C6H10NO4, charge -1, SMILES [NH3+][C@@H](CCCC(=O)[O-])C(=O)[O-]
- H(+) (MNXM1; mnx:PROTON), H, charge 1, SMILES [H+]
- ATP (MNXM3; chebi:30616), C10H12N5O13P3, charge -4, SMILES NC1=NC=NC2=C1N=CN2[C@@H]1O[C@H](COP(=O)([O-])OP(=O)([O-])OP(=O)([O-])[O-])[C@@H](O)[C@H]1O
- diphosphate (MNXM11; chebi:33019), HO7P2, charge -3, SMILES [H]OP(=O)([O-])OP(=O)([O-])[O-]
- (S)-2-amino-6-oxohexanoate (MNXM1364547; chebi:58321), C6H11NO3, charge 0, SMILES [NH3+][C@@H](CCCC=O)C(=O)[O-]
- AMP (MNXM728294; chebi:456215), C10H12N5O7P, charge -2, SMILES NC1=NC=NC2=C1N=CN2[C@@H]1O[C@H](COP(=O)([O-])[O-])[C@@H](O)[C@H]1O
- NAD(+) (MNXM8; chebi:57540), C21H26N7O14P2, charge -1, SMILES NC(=O)C1=CC=C[N+]([C@@H]2O[C@H](COP(=O)([O-])OP(=O)([O-])OC[C@H]3O[C@@H](N4C=NC5=C4N=CN=C5N)[C@H](O)[C@@H]3O)[C@@H](O)[C@H]2O)=C1

The same reaction in each source database:
- BiGG: AMP C10H12N5O7P + Nicotinamide adenine dinucleotide + Diphosphate + L 2 Aminoadipate 6 semialdehyde C6H11NO3 = ATP C10H12N5O13P3 + H+ + Nicotinamide adenine dinucleotide - reduced + L 2 Aminoadipate C6H10NO4
- ModelSEED: ATP + NADH + L-2-Aminoadipate = NAD + PPi + AMP + 2-Aminoadipate 6-semialdehyde

Names: L aminoadipate semialdehyde dehydrogenase NADH; L-aminoadipate-semialdehyde dehydrogenase; L-aminoadipate-semialdehyde dehydrogenase (NADH); LYS2_2
EC numbers: 1.2.1.31 (L-aminoadipate-semialdehyde dehydrogenase)
Source identifiers: BiGG AASAD2, ModelSEED rxn09637
MetaNetX MNXR152722
